GABRA3
Organism: Homo sapiens
Protein name: Gamma-aminobutyric acid receptor subunit alpha-3

Ligands in cell-cell communication lists:
1. Allopregnanolone: listed by MEBOCOST, MetaLinksDB; metabolite receptor; metabolite inhibition
2. Tetrahydrodeoxycorticosterone: listed by MEBOCOST, MetaLinksDB; metabolite receptor; metabolite inhibition
3. gamma-Aminobutyric acid: listed by MEBOCOST, MetaLinksDB; metabolite receptor; metabolite activation
4. GABA (made or released through GAD1+GAD2+SLC32A1): listed by NeuronChatDB; Neurotransmitter
5. NPTN (Neuroplastin): listed by NicheNet v1; predicted
6. Zinc: listed by MEBOCOST; metabolite receptor